Organism: Saccharomyces cerevisiae S288C
EC: 2.4.2.17

## Reactions catalysed
Phosphoribosyl pyrophosphate + Adenosine triphosphate + Hydrogen Ion => Pyrophosphate + 1-(5-phosphoribosyl)-AMP
Phosphoribosyl pyrophosphate + Adenosine triphosphate + Hydrogen Ion => Pyrophosphate + 1-(5-phosphoribosyl)-ATP

## Function
Catalyzes the condensation of ATP and 5-phosphoribose 1-diphosphate to form N'-(5'-phosphoribosyl)-ATP (PR-ATP). Has a crucial role in the pathway because the rate of histidine biosynthesis seems to be controlled primarily by regulation of the enzymatic activity (By similarity).

Enzyme or complex: ATP phosphoribosyltransferase (HIS1, UniProt P00498)